Type: small molecule
Organism: Homo sapiens

Curated causal relations that act on it:
1. BBOX1 (Gamma-butyrobetaine dioxygenase) up-regulates the quantity of [this small molecule] by chemical modification.
  Evidence (PMID 11802770; Homo sapiens): In the last step, butyrobetaine is hydroxylated on the 3-position by γ-butyrobetaine dioxygenase (BBD; EC 1.14.11.1) to yield [this small molecule].
2. 4-(trimethylammonio)butanoate (small molecule) up-regulates the quantity of [this small molecule] as its precursor.
  Evidence (PMID 11802770; Homo sapiens): In the last step, butyrobetaine is hydroxylated on the 3-position by γ-butyrobetaine dioxygenase (BBD; EC 1.14.11.1) to yield [this small molecule].

Regulated entity: carnitine
Identifier: CHEBI:17126